ZDHHC2 in regulation of long-term synaptic potentiation via AKAP5 (Human)
GO-CAM causal activity model. Organism: Homo sapiens.
Gene products: AKAP5, GRIA1, ZDHHC2

Activities in causal order:
1. protein-cysteine S-palmitoyltransferase activity, enabled by ZDHHC2 [PMID 23793055]
   input: AKAP5 [PMID 25589740]
   occurs in: postsynaptic recycling endosome [PMID 25589740]
   part of: protein localization to membrane raft (part of synapse assembly) [PMID 25589740]
   directly positively regulates (+) step 2 (AKAP5 molecular adaptor activity)
2. molecular adaptor activity, enabled by AKAP5 [GO_REF:0000024]
   input: GRIA1 [PMID 11943807]
   occurs in: postsynaptic recycling endosome [GO_REF:0000024]
   part of: postsynaptic neurotransmitter receptor cycle (part of synapse assembly) [GO_REF:0000024]
   is causally upstream of, positive effect (+) step 3 (GRIA1 transmitter-gated monoatomic ion channel activity involved in regulation of postsynaptic membrane potential)
3. transmitter-gated monoatomic ion channel activity involved in regulation of postsynaptic membrane potential, enabled by GRIA1 [GO_REF:0000024]
   occurs in: dendritic spine membrane [GO_REF:0000024]
   part of: synapse assembly [GO_REF:0000024]